nrp2b (ZFIN:ZDB-GENE-040611-3)
Organism: Danio rerio
Type: Gene Ontology causal activity model

Annotated activities:
- nrp2b acts causally upstream of or within regulation of vascular endothelial growth factor receptor signaling pathway [mutant phenotype: PMID 15305285]
- nrp2b acts causally upstream of or within vasculogenesis [mutant phenotype: PMID 15305285]
- nrp2b acts causally upstream of or within axon guidance [mutant phenotype: PMID 15456815]
- nrp2b acts causally upstream of or within axonal fasciculation [mutant phenotype: PMID 15456815]
- nrp2b acts causally upstream of or within neural crest cell migration [genetic interaction: PMID 15882579]